D-fuconate dehydratase
Rhea reaction RHEA:12949

Enzyme classification: EC 4.2.1.67, D-fuconate dehydratase
Equation: D-fuconate = 2-dehydro-3-deoxy-D-fuconate + H2O
Participants:
- D-fuconate: CHEBI:35372; formula C6H11O6, charge -1; SMILES C[C@@H](O)[C@H](O)[C@H](O)[C@@H](O)C(=O)[O-]
- 2-dehydro-3-deoxy-D-fuconate: CHEBI:58378; formula C6H9O5, charge -1; SMILES C[C@@H](O)[C@H](O)CC(=O)C(=O)[O-]
- H2O [water]: CHEBI:15377; formula H2O, charge 0; SMILES O
Reaction SMILES (left to right): C[C@@H](O)[C@H](O)[C@H](O)[C@@H](O)C(=O)[O-]>>C[C@@H](O)[C@H](O)CC(=O)C(=O)[O-].[H]O[H]
Status: approved, chemically balanced.
Gene Ontology function: GO:0047818 D-fuconate dehydratase activity
Cross-references: MetaCyc D-FUCONATE-HYDRATASE-RXN; KEGG R03671

Enzymes curated in Swiss-Prot (1 proteins, 1 organisms):
- Rhizobium leguminosarum bv. trifolii (strain WSM2304): araD, L-arabinonate dehydratase (B5ZZ34; experimental; PMID:27102126)

Literature: PMID:4335868
